MNXR181595: alcohol dehydrogenase [NAD(P)+]

Reaction: NADH (MNXM10) + dehydroabietadienal (MNXM734770) = neoabietadienol (MNXM165011) + NAD(+) (MNXM8)
Not balanced or not checked.
Compounds:
- NADH (MNXM10; chebi:57945), C21H27N7O14P2, charge -2, SMILES NC(=O)C1=CN([C@@H]2O[C@H](COP(=O)([O-])OP(=O)([O-])OC[C@H]3O[C@@H](N4C=NC5=C4N=CN=C5N)[C@H](O)[C@@H]3O)[C@@H](O)[C@H]2O)C=CC1
- dehydroabietadienal (MNXM734770; metacycM:CPD-8724), C20H28O, charge 0, SMILES CC(C)C1=CC=C2C(=C1)CCC1[C@](C)(C=O)CCC[C@]21C
- neoabietadienol (MNXM165011; metacycM:CPD-8709), C20H32O, charge 0, SMILES CC(C)=C1C=C2CCC3[C@](C)(CO)CCC[C@]3(C)[C@H]2CC1
- NAD(+) (MNXM8; chebi:57540), C21H26N7O14P2, charge -1, SMILES NC(=O)C1=CC=C[N+]([C@@H]2O[C@H](COP(=O)([O-])OP(=O)([O-])OC[C@H]3O[C@@H](N4C=NC5=C4N=CN=C5N)[C@H](O)[C@@H]3O)[C@@H](O)[C@H]2O)=C1
EC numbers: 1.1.1.71 (alcohol dehydrogenase [NAD(P)(+)])

The same reaction in each source database:
- ModelSEED rxn36269 (alcohol dehydrogenase [NAD(P)+]; ALCOHOL-DEHYDROGENASE-NADP+-RXN.c.metaexp.CPD-8709_CPD-8724_NAD_NADH; alcohol dehydrogenase [NAD(P)]; alcohol:NAD(P)+ oxidoreductase; aldehyde reductase (NADPH/NADH); retinal reductase): NAD + neoabietadienol = NADH + 3 H+ + dehydroabietadienal
